Candidate Homo sapiens genes, from OCR of the figure and alias matching: ATR, UBE2T, ATM, FANCI, FANCL, FANCD2, FAAP24, FAAP100, RAD51C

Caption: Hypothetical localization of the different FA subcomplexes at a replication fork encountering an interstrand crosslink (red line). The core complex together with the E2 ligase UBE2, mono-ubiquitylate FANCI and FANCD2 (ID complex), thus triggering its association to damaged chromatin. Several FA proteins are phosphorylated in response to DNA damage by the checkpoint kinases ATM, ATR and CHK1. In addition, FANCM and FANCG are phosphorylated in mitosis (See text for details). Note: a color version of the figure is available online.
Paper: The Fanconi anemia pathway and ICL repair: implications for cancer therapy. Lily C Wang, et al. Crit Rev Biochem Mol Biol. ;45(5):424-439. PMC3108053, F1
Pathway figure: Fanconi anemia pathway and ICL repair: implications for cancer therapy
